Target: AK1
Organism: Homo sapiens
Identifier: P00568
Protein name: Adenylate kinase isoenzyme 1

Regulation collected from pathway and interaction resources:
- Binding partners, no direction known: FHL2 [HPRD, SPIKE; PMID 12432079, 16713569]

Intercellular roles and location: intracellular
NetPath pathways: Interleukin-4 (IL-4)